One subsystem of OptFlux repository model iAbaylyiV4, a genome-scale metabolic model of Acinetobacter baylyi ADP1: 3 reactions and 4 genes.
The model file names no subsystems; reactions are grouped by the subsystem or pathway that their identifiers have in BiGG, VMH, KEGG or MetaCyc, so a group may be only a fragment of its pathway.

reaction | equation | compartment | EC | gene rule | PMID
phosphoserine phosphatase | 3-phospho-serine + h2o -> phosphate + l-serine | cytosol | - | serB [ACIAD3567] | -
tryptophan synthase | indole-3-glycerol-phosphate + l-serine -> l-tryptophan + glyceraldehyde-3-phosphate + h2o | cytosol | - | trpA [ACIAD0642] and trpB [ACIAD0636] | -
d-serine dehydratase | d-serine -> nh4+ + pyruvate | cytosol | - | ACIAD_RS04830 [ACIAD1048] | -

Genes: serB, trpA, trpB, ACIAD_RS04830

Subsystem: Glycine, serine and threonine metabolism